Tetrachlorobenzene: biotransformation pathway (enviPath, EAWAG-BBD)

1,2,3,4-Tetrachlorobenzene is a highly recalcitrant pollutant used as a component of dielectric fluids and in organic synthesis. Pseudomonas chlororaphis RW71 mineralizes 1,2,3,4-Tetrachlorobenzene as a sole source of carbon and energy, thereby releasing stoichiometric amounts of chloride ([http://www.ncbi.nlm.nih.gov/pubmed/9758802|Potrawfke et al., 1998]).